arginine/ornithine transport protein AotQ (aotQ, PA0889)

Organism: Pseudomonas aeruginosa PAO1
Location: Cytoplasmic Membrane
General function: L-arginine transport, ornithine transport, transport, L-arginine import into cell, L-ornithine import into cell
Specific function: transporter activity